# 2-oxoglutarate-dependent dioxygenase ecdK (gene ECDK, UniProt K0E3U5, HMDBP13366); also called Echinocandin B biosynthetic cluster protein K

Organism: Aspergillus sp. ATCC 58397
EC: 1.14.-.-
Specific function: 2-oxoglutarate-dependent dioxygenase; part of the gene cluster that mediates the biosynthesis of echinocandin B, a fungal lipidated cyclic hexapeptide that acts as an antifungal agent (PubMed:22998630). Linoleoyl-AMP, produced by the fatty-acyl-AMP ligase ecdI, is transferred to the initiation carrier domain (T0) of ecdA (PubMed:22998630). The linoleoyl-S-phosphopantetheinyl-T0 is sequentially extended with L-ornithine, L-threonine, L-proline, L-homotyrosine, L-threonine, and 4R-methyl-L-proline to form the linear hexapeptide (PubMed:22998630). Thereafter, the terminal condensation (C7) performs macrocyclization of the NRPS product and the cyclic scaffold is released from ecdA (PubMed:22998630). All six of the amino acid residues are hydroxylated, including 4R,5R-dihydroxy-L-ornithine, 4R-hydroxyl-L-proline, 3S,4S-dihydroxy-L-homotyrosine, and 3S-hydroxyl-4S-methyl-L-prolin (PubMed:22998630). In the pathway, all the hydroxylation reactions are proposed to occur following completion of the cyclic peptide, so the unhydroxylated precursor produced by ecdA will undergo six rounds of hydroxylation (PubMed:22998630). Five hydroxylase genes (ecdG, ecdH, ecdK, htyE and htyF) are embedded within the echinocandin B (ecd) and L-homotyrosine (hty) clusters (PubMed:22998630).
Domains: 2OG-FeII_Oxy (PF03171), DIOX_N (PF14226)

## Associated metabolites
Echinocandin B

## Gene Ontology
Molecular function: metal ion binding; dioxygenase activity

## References
PMID 22998630